Class: G protein-coupled receptor

Ligands:
1. Approved drug: beclometasone dipropionate (agonist, full agonist; pEC50 8.5; human; PMID 22575658)

Target: ADGRG3
Family: Adhesion Class GPCRs
Genes: human ADGRG3; mouse Adgrg3; rat Adgrg3